MNXR176503: RXN-12797.c

Reaction: a reduced two electron carrier + (7Z,10Z,13Z,16Z,19Z)-docosapentaenoate + O2 = (4Z,7Z,10Z,13Z,16Z,19Z)-docosahexaenoate + Acceptor + 2 H2O
Not balanced or not checked.
Compounds:
- a reduced two electron carrier (MNXM36; metacycM:Donor-H2), H4*, charge 0, SMILES [H][*]([H])([H])[H]
- (7Z,10Z,13Z,16Z,19Z)-docosapentaenoate (MNXM726718; chebi:77224), C22H33O2, charge -1, SMILES CC/C=C\C/C=C\C/C=C\C/C=C\C/C=C\CCCCCC(=O)[O-]
- O2 (MNXM735438; chebi:15379), O2, charge 0, SMILES O=O
- (4Z,7Z,10Z,13Z,16Z,19Z)-docosahexaenoate (MNXM7161; chebi:77016), C22H31O2, charge -1, SMILES CC/C=C\C/C=C\C/C=C\C/C=C\C/C=C\C/C=C\CCC(=O)[O-]
- Acceptor (MNXM8975; keggC:C00028)
- H2O (WATER; mnx:WATER), H2O, charge 0, SMILES [H]O[H]

The same reaction in each source database:
- ModelSEED rxn23189 (RXN-12797.c): O2 + Docosapentaenoic acid + Donor-H2 = 2 H2O + H+ + Docosahexaenoic acid + Acceptor
